tetrahydroGG-chl a (cpd24686) in ModelSEED biochemistry

formula C55H70MgN4O5, charge 0, mass 891.487; SMILES C=Cc1c(C)c2[n]3c1=CC1=[N+]4C(=Cc5c(C)c6c7[n]5[Mg-2]34[N+]3=C(C=2)[C@@H](C)[C@H](CCC(=O)OC/C=C(\C)CCC[C@H](C)CCC[C@H](C)CCC=C(C)C)C3=C7C(C(=O)OC)C6=O)C(CC)=C1C; InChIKey HKFQBKGKPQYTLF-JLPYUTONSA-O

Synonyms: tetrahydroGG-chlorophyll a; tetrahydrogeranylgeranyl chlorophyll a; tetrahydrogeranylgeranyl-chl a; tetrahydrogeranylgeranyl-chlorophyll a

MetaCyc CPD-7006

Formed in:
- NADPH + H+ + dihydroGG-chl a <=> NADP + tetrahydroGG-chl a (rxn24360, EC 1.3.1.-)
Consumed in:
- NADPH + 2 H+ + tetrahydroGG-chl a <=> NADP + Chlorophyll a (rxn24362, EC 1.3.1.-)